Proteins/enzymes in this pathway regulate both calcification and atherosclerosis
ABCC6 deficiency promotes dyslipidemia and atherosclerosis. Christopher Brampton, et al. Sci Rep. 2021;11:3881. PMC7887252, F8

The proteins/enzymes in this pathway regulate both calcification and atherosclerosis. ABCC6 activity facilitates the cellular efflux of ATP from liver and other tissues/cells, which is quickly converted to pyrophosphate (PPi), a potent inhibitor of mineralization. Decreased plasma PPi levels cause calcification in PXE (OMIM #264800) and GACI (OMIM #614473 and #208000). NT5E activity leads to adenosine production which has numerous biological activities towards inflammation, atherosclerosis and inhibition of TNAP synthesis. TNAP degrades PPi into inorganic phosphate (Pi), an activator of calcification which leads to vascular calcification in Calcification of Joints and Arteries patients (CALJA, OMIM #211800). In addition to ABCC6, both ENPP1 and NT5E functions have been linked to atherosclerosis development in ApoE−/− mice. ENTPD1 function overlaps with that of ENPP1 and also plays a role in atherosclerosis in mice lacking ApoE, though this ectoenzyme does not seem to regulate ectopic calcification. Symbols: ∅ : no known effect; ➚: increase; ➘: decrease.

Text mining of the figure suggests these Homo sapiens genes: ENTPD1, ENPP1, APOE
